4,4-dihydroxyzeaxanthin (cpd35066) in ModelSEED biochemistry

formula C40H56O4, charge 0, mass 600.88; SMILES CC1=C(/C=C/C(C)=C/C=C/C(C)=C/C=C/C=C(C)/C=C/C=C(C)/C=C/C2=C(C)C(O)(O)[C@@H](O)CC2(C)C)C(C)(C)C[C@H](O)C1; InChIKey JLZLUWUJOFLXHE-ZNQVSPAOSA-N

MetaCyc CPD-20423

Formed in:
- O2 + Donor-H2 + 4-hydroxyzeaxanthin <=> H2O + Acceptor + 4,4-dihydroxyzeaxanthin (rxn44728)
Consumed in:
- 4,4-dihydroxyzeaxanthin => H2O + Adonixanthin (rxn48206)